Source: MetaCyc pathway diagram

Processes:
1. leu + 2-oxoglutarate <=> 4-methyl-2-oxopentanoate + glu
   catalysed by: IlvE; TyrB (needs or is activated by PLP) (inhibited by leu, 3-methyl-2-oxobutanoate, tyr); branched-chain amino acid aminotransferase; tryptophan aminotransferase [cytoplasm]
2. 4-methyl-2-oxopentanoate + coenzyme A + NAD+ => CO2 + NADH + isovaleryl-CoA
   catalysed by: branched-chain α-keto acid dehydrogenase complex (PdhD, 2-keto-isovalerate dehydrogenase component β subunit, lipoamide acyltransferase component subunit, 2-keto-isovalerate dehydrogenase component α subunit); branched-chain α-keto acid dehydrogenase complex (dihydrolipoyl dehydrogenase monomer, branched-chain α-keto acid dehydrogenase E1 component α subunit, branched-chain α-keto acid dehydrogenase E1 component β subunit, branched-chain α-keto acid dehydrogenase complex E2 component subunit)
3. isovaleryl-CoA + an oxidized electron-transfer flavoprotein + H+ => 3-methylcrotonyl-CoA + a reduced electron-transfer flavoprotein
   catalysed by: AcdH; AidB; LiuA
4. ATP + hydrogencarbonate + 3-methylcrotonyl-CoA => phosphate + 3-methylglutaconyl-CoA + ADP + H+
   catalysed by: methylcrotonyl-CoA carboxylase (3-methylcrotonyl-CoA carboxylase β subunit, 3-methylcrotonyl-CoA carboxylase α subunit); 3-methylcrotonyl-CoA carboxylase (LiuD, LiuB)
5. H2O + 3-methylglutaconyl-CoA <=> HMG-CoA
   catalysed by: methylglutaconyl-CoA hydratase; methylglutaconyl-CoA hydratase, mitochondrial; LiuC
6. HMG-CoA => acetyl-CoA + acetoacetate
   catalysed by: HL; LiuE; MvaB (needs or is activated by Mg2+, Cu2+, Mn2+) (inhibited by o-phenanthroline)

The pathway described above is: L-leucine degradation I

Identifier: LEU-DEG2-PWY
